Organism: Psychrobacter sp. (strain PRwf-1)

Member: Fructose-1,6-bisphosphatase class 1, gene fbp (PsycPRwf_1857), UniProt A5WGK6, EC 3.1.3.11
  beta-D-fructose 1,6-bisphosphate + H2O = beta-D-fructose 6-phosphate + phosphate [RHEA:11064]
  Cofactors: Mg(2+)
  Location: Cytoplasm
  Evidence for the pathway: by sequence model
Member: Triosephosphate isomerase, gene tpiA (PsycPRwf_0152), UniProt A5WBS1, EC 5.3.1.1
  D-glyceraldehyde 3-phosphate = dihydroxyacetone phosphate [RHEA:18585]
  Location: Cytoplasm
  Function: Involved in the gluconeogenesis. Catalyzes stereospecifically the conversion of dihydroxyacetone phosphate (DHAP) to D-glyceraldehyde-3-phosphate (G3P).
  Evidence for the pathway: by sequence model

Pathway: gluconeogenesis (carbohydrate biosynthesis) in Psychrobacter sp. (strain PRwf-1).
